EC 3.2.1.1: alpha-amylase (BRENDA) (part 30 of 48)

Subunits (continued):
- x * 87000, SDS-PAGE in absence of 2-mercaptoethanol; Bacteria [Sugita 1997]
- x * 87000, SDS-PAGE in absence of SDS; Bacteria [Sugita 1997]
- x * 89000, SDS-PAGE; Clostridium butyricum [Tanaka 1987]
- x * 90000, SDS-PAGE; Geobacillus stearothermophilus [Kindle 1983]
- x * 92000, SDS-PAGE; Ruminobacter amylophilus [McWethy 1977]
- x * 94500, SDS-PAGE; Bacillus sp. (in: Bacteria) [Burhan 2003]
- x * 96000, SDS-PAGE; Pseudomonas sp. [Kato 1975]
- dimer; Thermotoga petrophila [Hameed 2017]
- dimer (2 * 59000, SDS-PAGE); Lactobacillus amylovorus [Rodriguez Sanoja 2000]
- dimer (2 * 66000, intracellular enzyme, electrophoresis in presence of 8 M urea); Pyrococcus furiosus [Laderman 1993]
- dimer (2 * 79000, SDS-PAGE); Bacillus subtilis [Najafi 2005b]
- homodimer (2 * 120000, SDS-PAGE); Saccharolobus solfataricus [Haseltine 1996]
- homodimer (2 * 66000, SDS-PAGE); Pyrococcus furiosus [Dong 1997]
- monomer; Fusidium sp., Homo sapiens [Ohno 1992, Rauscher 1984a]
- monomer (1 * 100000, SDS-PAGE); Glycine max [Kumari 2010]
- monomer (1 * 100000, alpha-amylase I, SDS-PAGE); Halalkalibacterium halodurans [Murakami 2007]
- monomer (1 * 120000, enzyme form Amyl III, SDS-PAGE); Aspergillus awamori [Anindyawati 1998]
- monomer (1 * 205000, SDS-PAGE); Bacillus subtilis [Arabaci 2018]
- monomer (1 * 22500, SDS-PAGE); Limosilactobacillus fermentum, Corallococcus coralloides [Sen 1986, Farez-Vidal 1995]
- monomer (1 * 30000, SDS-PAGE); Trichoderma pseudokoningii [Abdulaal 2018]
- monomer (1 * 30000, isozyme AoA1, SDS-PAGE, 1 * 45000, isozyme AoA2, SDS-PAGE); Acanthoscelides obtectus [Franco 2005]
- monomer (1 * 31000, SDS-PAGE); Laceyella sacchari [Shukla 2015]
- monomer (1 * 33000, SDS-PAGE); Morimus funereus [Dojnov 2008]
- monomer (1 * 42000, SDS-PAGE); Citrus sinensis [Mohamed 2010]
- monomer (1 * 43000, SDS-PAGE); Sclerotinia sclerotiorum [Ben Abdelmalek-Khedher 2008]
- monomer (1 * 46000, alpha-amylase I, SDS-PAGE); Heterorhabditis bacteriophora [Mohamed 2004]
- monomer (1 * 46000, enzyme form Amyl I, SDS-PAGE); Aspergillus awamori [Anindyawati 1998]
- monomer (1 * 47000, SDS-PAGE); Lysobacter brunescens [von Tigerstrom 1987]
- monomer (1 * 48000, gel filtration); Thermotoga neapolitana [Park 2010]
- monomer (1 * 48138, mass spectrometry, 1 * 48000, SDS-PAGE, 1 * 50414, sequence calculation); Tepidimonas fonticaldi [Allala 2019]
- monomer (1 * 51000, SDS-PAGE); Moesziomyces antarcticus, Tulipa gesneriana [De Mot 1987, Ranwala 2000]
- monomer (1 * 54000, SDS-PAGE); Aspergillus oryzae [Chang 1995]
- monomer (1 * 55000, SDS-PAGE); Bacillus subtilis, Streptomyces gulbargensis [Detera 1979, Syed 2009]
- monomer (1 * 55300, recombinant enzyme, SDS-PAGE); Bacillus licheniformis [Roy 2015]
- monomer (1 * 56000, SDS-PAGE); Bacillus sp. (in: Bacteria) [Liu 2007]
- monomer (1 * 56000, parotid enzyme of enzyme family B, SDS-PAGE); Homo sapiens [Stiefel 1973]
- monomer (1 * 56133, isoenzymes of family B, SDS-PAGE); Homo sapiens [Keller 1971]
- monomer (1 * 56700, MALDI-TOF mass spectrometry); Anabaena sp. [Reyes-Sosa 2010]
- monomer (1 * 58000); Bacillus licheniformis [Prakash 2010]
- monomer (1 * 58000, SDS-PAGE); Thermomyces lanuginosus, Bacillus mojavensis, Haloferax mediterranei, Bacillus licheniformis [Petrova 2000, Hmidet 2010, Perez-Pomares 2003, Wu 2018]
- monomer (1 * 59000, enzyme form Amyl II, SDS-PAGE); Aspergillus awamori [Anindyawati 1998]
- monomer (1 * 60000, SDS-PAGE); Halorubrum xinjiangense [Moshfegh 2013]
- monomer (1 * 61200, recombinant enzyme, SDS-PAGE); Thermomyces dupontii [Wang 2019]
- monomer (1 * 61856, isoenzymes of family A, SDS-PAGE); Homo sapiens [Keller 1971]
- monomer (1 * 62000, parotid enzyme of enzyme family A, SDS-PAGE); Homo sapiens [Stiefel 1973]
- monomer (1 * 66000, SDS-PAGE, 1 * 49800, catalytic region of the enzyme, SDS-PAGE); Haloterrigena turkmenica [Santorelli 2016]
- monomer (1 * 67000, extracellular enzyme, SDS-PAGE); Bacillus subtilis [Maentsaelae 1979]
- monomer (1 * 70000, SDS-PAGE); Haloarcula sp. [Fukushima 2005]
- monomer (1 * 75000, SDS-PAGE); Saitozyma flava [Wanderley 2004]
- monomer (1 * 75000, alpha-amylase II, SDS-PAGE); Halalkalibacterium halodurans [Murakami 2007]
- monomer (1 * 80000, SDS-PAGE); Gracilibacillus dipsosauri [Deutch 2002]
- monomer (x * 54000, pancreatic enzyme, SDS-PAGE); Homo sapiens [Stiefel 1973]
- monomer (x * 66000, enzyme form II, SDS-PAGE); Mytilus galloprovincialis [Lombrana 2005]
- monomer (x * 97000, SDS-PAGE); Streptomyces megasporus [Dey 1999]
- monomer 1 * 53000, recombinant His-tagged enzyme, SDS-PAGE SH3; Exiguobacterium sp. [Emampour 2015]
- tetramer (4 * 100000, SDS-PAGE); Sulfolobus acidocaldarius [Choi KH 2015]
- tetramer (4 * 62859, AmyC, amino acid sequence calculation, 4 * 62000, recombinant AmyC, SDS-PAGE); Thermotoga maritima [Ballschmiter 2006]
- x * 51000, isozyme BAA, SDS-PAGE; Bacillus sp. (in: Bacteria) [Bernhardsdotter 2005]
- x * 55000, SDS-PAGE; Bacillus licheniformis [Gashtasbi 2014]

Molecular weight:
- 3 peaks with alpha-amylase activity are detected by gel filtration; Kocuria varians [Adeleye 1990]
- enzyme forms I and II, gel filtration, overview; Mytilus galloprovincialis [Lombrana 2005]
- the modified enzyme TAAMOD acquires a higher molecular weight than the native enzyme TAAUM by 2096 Da; Aspergillus oryzae [Siddiqui 2010]
- 10000 Da (alpha-amylase I, non-denaturing PAGE); Halalkalibacterium halodurans [Murakami 2007]
- 100000 Da (1 * 100000, SDS-PAGE); Glycine max [Kumari 2010]
- 100000 Da (1 * 100000, alpha-amylase I, SDS-PAGE); Halalkalibacterium halodurans [Murakami 2007]
- 100000 Da (4 * 100000, SDS-PAGE); Sulfolobus acidocaldarius [Choi KH 2015]
- 100000 Da (gel filtration); Pyrococcus furiosus [Dong 1997]
- 100000 Da (x * 49600, isozyme AI-1, SDS-PAGE, x * 56700, isozyme AI-2, SDS-PAGE, x * 100000, isozyme AII, SDS-PAGE); Meretrix lusoria [Tsao 2004]
- 101000 Da; Saccharolobus solfataricus [Worthington 2003]
- 105000 Da (calculated from amino acid sequence); Lactobacillus amylovorus [Eom 2009]
- 119560 Da (x * 119560, SDS-PAGE); Lactococcus lactis [Wasko 2010]
- 120000 Da (2 * 120000, SDS-PAGE); Saccharolobus solfataricus [Haseltine 1996]
- 120000 Da (enzyme form Amyl III, gel filtration); Aspergillus awamori [Anindyawati 1998]
- 121000 Da (gel filtration); Lactococcus lactis [Wasko 2010]
- 127000 Da (gel filtration); Lactobacillus amylovorus [Rodriguez Sanoja 2000]
- 129000 Da (non-denaturing PAGE); Pyrococcus furiosus [Laderman 1993]
- 130500 Da (equilibrium ultracentrifugation); Pyrococcus furiosus [Laderman 1993]
- 135000 Da (x * 135000, SDS-PAGE); Lacticaseibacillus manihotivorans [Aguilar 2000]
- 139400 Da (gel filtration); Bacillus subtilis [Najafi 2005b]
- 14000 Da (the difference between the value determined by gel filtration and by nondenaturing gel electrophoresisis is due to hydrophobic interactions between the chromatography matrix and the enzyme molecule, gel filtration); Geobacillus stearothermophilus [Brumm 1988]
- 157000 Da (gel filtration); Pyrococcus furiosus [Laderman 1993]
- 160000 Da (x * 160000, SDS-PAGE); Alicyclobacillus acidocaldarius [Schwermann 1994]
- 205000 Da (native PAGE); Bacillus subtilis [Arabaci 2018]
- 22000 Da (gel filtration); Eleusine coracana [Nirmala 2003]
- 22500 Da (1 * 22500, SDS-PAGE); Limosilactobacillus fermentum [Sen 1986]
- 22500 Da (gel filtration); Bacillus licheniformis, Corallococcus coralloides [Kindle 1983, Farez-Vidal 1995]
- 24000 Da (gel filtration); Limosilactobacillus fermentum [Sen 1986]
- 240000 Da (gel filtration); Saccharolobus solfataricus [Haseltine 1996]
- 241000 Da (recombinant AmyC, gel filtration); Thermotoga maritima [Ballschmiter 2006]
- 25000 Da (gel filtration); Bacillus subtilis [Takasaki 1985]
- 25000-48000 Da (gel filtration); Moesziomyces antarcticus [De Mot 1987]
- 26000 Da (gel filtration); Eleusine coracana, Geobacillus thermoleovorans [Nirmala 2003, Uma Maheswar Rao 2007]
- 26000 Da (non-denaturing PAGE); Geobacillus thermoleovorans [Uma Maheswar Rao 2008]
- 27000 Da (the difference between the value determined by gel filtration and by SDS-PAGE might be due to the affinity of this enzyme for Sephadex G-100, which might have substrate affinity for the enzyme); Brevibacillus brevis [Tsvetkov 1989]
- 28000 Da (x * 28000, SDS-PAGE); Bacillus licheniformis [Krishnan 1983]
- 30000 Da (gel filtration at high ionic strength); Pisum sativum [Beers 1990]
- 30000 Da (isozyme AoA1, gel filtration); Acanthoscelides obtectus [Franco 2005]
- 30000 Da (native PAGE); Gracilibacillus dipsosauri [Deutch 2002]
- 30000 Da (native enzyme, gel filtration); Trichoderma pseudokoningii [Abdulaal 2018]
- 31000 Da (about, native PAGE); Laceyella sacchari [Shukla 2015]
- 31000 Da (gel filtration); Morimus funereus [Dojnov 2008]
- 32500 Da (x * 32500, SDS-PAGE); Penicillium brevicompactum [Balkan 2010]
- 33000 Da (1 * 33000, SDS-PAGE); Morimus funereus [Dojnov 2008]
- 35000 Da (SDS-PAGE); Carthamus tinctorius [Ben Elarbi 2009]
- 40000 Da (gel filtration); Sclerotinia sclerotiorum [Ben Abdelmalek-Khedher 2008]
- 40900 Da (gel filtration); Saccharomycopsis fibuligera [Gogoi 1987]
- 41000 Da; Geobacillus stearothermophilus, Bacillus subtilis [Takagi 1971, Orlando 1983]
- 41000 Da (approach to equilibium method); Bacillus subtilis [Takagi 1971]
- 41000 Da (gel filtration); Geobacillus stearothermophilus [Kindle 1983]
- 42000 Da (calculation of the molecular weight from relationship of retardation coefficient versus molecular weight of marker proteins); Thermomyces lanuginosus [Mishra 1996]
- 42000 Da (gel filtration and SDS-PAGE); Citrus sinensis [Mohamed 2010]
- 42000 Da (x * 42000, SDS-PAGE); Pyrococcus sp. [Tachibana 1996]
- 42800 Da (x * 42800, SDS-PAGE); Bacillus subtilis [Das 2004]
- 43000 Da (SDS-PAGE); Sclerotinia sclerotiorum [Ben Abdelmalek-Khedher 2008]
- 43500 Da (1 * 43500, SDS-PAGE); Pisum sativum [Beers 1990]
- 435000 Da (gel filtration); Sulfolobus acidocaldarius [Choi KH 2015]
- 44000 Da (x * 44000, SDS-PAGE); Vigna angularis [Mar 2003]
- 44000-48000 Da; Geobacillus stearothermophilus [Kindle 1983]
- 44000-48000 Da (sedimentation measurement); Humicola stellata [Kindle 1983]
- 45000 Da (AMY1 or AMY2, SDS-PAGE); Hordeum vulgare [Yuk 2008]
- 45000 Da (enzyme form alpha-II, gel filtration); Dioscorea dumetorum [Emiola 1980]
- 45000 Da (gel filtration); Niallia circulans, Tulipa gesneriana [Takasaki 1983, Ranwala 2000]
- 45000 Da (gel filtration at low ionic strength); Pisum sativum [Beers 1990]
- 45000 Da (isozyme AoA2, gel filtration); Acanthoscelides obtectus [Franco 2005]
- 45000 Da (x * 45000, SDS-PAGE); Hordeum vulgare [Wong 2002]
- 45100 Da (x * 45100, calculated from sequence); Musa acuminata [Junior 2006]
- 46000 Da (1 * 46000, alpha-amylase I, SDS-PAGE); Heterorhabditis bacteriophora [Mohamed 2004]
- 46000 Da (enzyme form Amyl I, gel filtration); Aspergillus awamori [Anindyawati 1998]
- 46000 Da (x * 46000, MALDI-TOF analysis); Vigna radiata [Tripathi 2007]
- 46000 Da (x * 46000, SDS-PAGE); Musa acuminata [Junior 2006]
- 46000 Da (x * 64000, isozyme RBSA-1, SDS-PAGE, x * 47000, isozyme BSA-2, SDS-PAGE, x * 46000, isozyme RBLA, SDS-PAGE); Bacillus subtilis [Mitsuiki 2005]
- 47000 Da (1 * 47000, SDS-PAGE); Lysobacter brunescens [von Tigerstrom 1987]
- 47000 Da (SDS-PAGE); Sorghum bicolor [Sai Kumar 2009]
- 47000 Da (alpha-amylase I, gel filtration); Heterorhabditis bacteriophora [Mohamed 2004]
- 47000 Da (gel filtration); Bacillus subtilis [Detera 1979]
- 47000 Da (monomer, equilibrium sedimentation); Bacillus subtilis [Takagi 1971]
- 47000 Da (x * 47000, SDS-PAGE); Vigna angularis, Eleusine coracana [Mar 2003, Nirmala 2003]
- 47000 Da (x * 64000, isozyme RBSA-1, SDS-PAGE, x * 47000, isozyme BSA-2, SDS-PAGE, x * 46000, isozyme RBLA, SDS-PAGE); Bacillus subtilis [Mitsuiki 2005]
- 47800 Da; Thermoactinomyces sp. [Obi 1984]
- 48000 Da (SDS-PAGE); Bacillus subtilis [Liu 2010a]
- 48000 Da (SDS-PAGE and gel filtration); Thermotoga neapolitana [Park 2010]
- 48000 Da (enzyme form AII, sedimetation measurement); Sus scrofa [Kluh 1979]
- 48000 Da (equilibrium sedimentation); Geobacillus stearothermophilus [Ogasahara 1970]
- 48000 Da (native PAGE and gel filtration); Tepidimonas fonticaldi [Allala 2019]
- 48000-52700 Da (equilibrium sedimentation); Geobacillus stearothermophilus [Takagi 1971]
- 48138 Da (mass spectrometry); Tepidimonas fonticaldi [Allala 2019]
- 48500 Da (enzyme form alpha-III, gel filtration); Dioscorea dumetorum [Emiola 1980]
- 48700 Da (enzyme form AI, sedimentation measurement); Sus scrofa [Kluh 1979]
- 48900 Da (monomer, sedimentation and diffusion data); Bacillus subtilis [Takagi 1971]
- 49000 Da; Geobacillus stearothermophilus [Takagi 1971]
- 49000 Da (gel filtration); Aspergillus oryzae, Mycothermus thermophilus [Takagi 1971, Aquino 2003b]
- 49000 Da (glycerol density gradient centrifugation); Lysobacter brunescens [von Tigerstrom 1987]
- 49000 Da (sedimentation velocity centrifugation); Geobacillus stearothermophilus [Pfueller 1969]
- 49456 Da (x * 49456, calculated from sequence); Pyrococcus sp. [Tachibana 1996]
- 49600 Da (x * 49600, isozyme AI-1, SDS-PAGE, x * 56700, isozyme AI-2, SDS-PAGE, x * 100000, isozyme AII, SDS-PAGE); Meretrix lusoria [Tsao 2004]
- 50000 Da (gel filtration); Haloferax mediterranei [Perez-Pomares 2003]
- 50000 Da (isoenzyme Amy IW, non-denaturing PAGE); Gammarus palustris [Guarna 1995]
- 50000 Da (x * 50000, SDS-PAGE); Fusicoccum sp. [Champreda 2007]
- 50000-51000 Da (sedimentation and diffusion data); Aspergillus oryzae [Takagi 1971]
- 50120 Da (calculated from amino acid sequence); Thermotoga neapolitana [Park 2010]
- 50400 Da (isoenzyme Amy IC, non-denaturing PAGE); Gammarus palustris [Guarna 1995]
- 51000 Da (1 * 51000, SDS-PAGE); Moesziomyces antarcticus, Tulipa gesneriana [De Mot 1987, Ranwala 2000]
- 51000 Da (gel filtration); Streptomyces fragilis [Nithya 2017]
- 51000 Da (x * 51000, SDS-PAGE); Hyphopichia burtonii [Takeuchi 2006]
- 51000 x * 51000, isozyme BAA, SDS-PAGE; Bacillus sp. (in: Bacteria) [Bernhardsdotter 2005]
- 51180 Da (gel filtration); Malus pumila [Kanwal 2004]
- 51400 Da (SDS-PAGE); Thermococcus sp. [Wang 2008]
- 51544 Da (x * 51544, calculated from sequence); Thermococcus hydrothermalis [Leveque 2000]

References:
[De Mot 1987] De Mot, R.; Verachtert, H. Purification and characterization of extracellular alpha-amylase and glucoamylase from the yeast Candida antarctica CBS 6678 (1987), Eur. J. Biochem., 164, 643-654.
[Ohno 1992] Ohno, N.; Ijuin, T.; Song, S.; Uchiyama, S.; Shinoyama, H.; Ando, A.; Fujii, T. Purification and Properties of Amylases Extracellularly Produced by an Imperfect Fungus, Fusidium sp. BX-1 in a Glycerol Medium. (1992), Biosci. Biotechnol. Biochem., 56, 465-471.
[Takagi 1971] Takagi, T.; Toda, H.; Isemura, T. Bacterial and mold amylases (1971), The Enzymes, 3rd Ed. (Boyer, P. D. , ed. ), 5, 235-271.
[Beers 1990] Beers, E.P.; Duke, S.H. Characterization of alpha-amylase from shoots and cotyledons of pea (Pisum sativum L.) seedlings (1990), Plant Physiol., 92, 1154-1163.
[Tsvetkov 1989] Tsvetkov, V.T.; Emanuilova, E.I. Purification and properties of heat stable alpha-amylase from Bacillus brevis (1989), Appl. Microbiol. Biotechnol., 31, 246-248.
[Brumm 1988] Brumm, P.J.; Hebeda, R.E.; Teague, W.M. Purification and properties of a new, commercial, thermostable Bacillus stearothermophilus alpha-amylase (1988), Food Biotechnol., 2, 67-80.
[Gogoi 1987] Gogoi, B.K.; Bezbaruah, R.L.; Pillai, K.R.; Baruah, J.N. Production, purification and characterization of an alpha-amylase produced by Saccharomycopsis fibuligera (1987), J. Appl. Bacteriol., 63, 373-379.
[von Tigerstrom 1987] von Tigerstrom, R.G.; Stelmaschuk, S. Purification and partial characterization of an amylase from Lysobacter brunescens (1987), J. Gen. Microbiol., 133, 3437-3443.
[Tanaka 1987] Tanaka, T.; Ishimoto, E.; Shimomura, Y.; Taniguchi, M.; Oi, S. Purification and some properties of raw starch-binding amylase of Clostridium butyricum T-7 isolated from mesophilic methane sludge (1987), Agric. Biol. Chem., 51, 399-405.
[Sen 1986] Sen, S.; Chakrabarty, S.L. Amylase from Lactobacillus cellobiosus D-39 isolated from vegetable wastes: purification and characterization (1986), J. Appl. Bacteriol., 60, 419-423.
[Takasaki 1985] Takasaki, Y. An amylase producing maltotriose from Bacillus subtilis (1985), Agric. Biol. Chem., 49, 1091-1097.
[Obi 1984] Obi, S.K.C.; Odibo, F.J.C. Some properties of a highly thermostable alpha-amylase from a Thermoactibomyces sp. (1984), Can. J. Microbiol., 30, 780-785.
[Rauscher 1984a] Rauscher, E. alpha-Amylase. UV-method with maltoheptaose (1984), Methods Enzym. Anal. , 3rd Ed. (Bergmeyer, H. U. , ed. ), 4, 152-157.
[Takasaki 1983] Takasaki, Y. An amylase producing maltotetraose and maltopentaose from Bacillus circulans (1983), Agric. Biol. Chem., 47, 2193-2199.
[Krishnan 1983] Krishnan, T.; Chandra, A.K. Purification and characterization of alpha-amylase from Bacillus licheniformis CUMC305 (1983), Appl. Environ. Microbiol., 46, 430-437.
[Orlando 1983] Orlando, A.R.; Ade, P.; di Maggio, D.; Fanelli, C.; Vittozzi, L. The purification of a novel amylase from Bacillus subtilis and its inhibition by wheat proteins (1983), Biochem. J., 209, 561-564.
[Kindle 1983] Kindle, K.L. Characterization and production of thermostable alpha-amylase (1983), Appl. Biochem. Biotechnol., 8, 153-170.
[Emiola 1980] Emiola, L.O. Multiple components of alpha-amylase in germinating tubers of a yam, Dioscorea dumetorum (1980), J. Biochem., 87, 289-295.
[Detera 1979] Detera, S.D.; Friedberg, F. Molecular weight of B. subtilis alpha-amylase derived from chemical studies (1979), Int. J. Pept. Protein Res., 14, 364-372.
[Maentsaelae 1979] Maentsaelae, P.; Zalkin, H. Membrane-bound and soluble extracellular alpha-amylase from Bacillus subtilis (1979), J. Biol. Chem., 254, 8540-8547.
[Kluh 1979] Kluh, I. Hog pancreatic alpha-amylase. Preparation and characterization (1979), Collect. Czech. Chem. Commun., 44, 288-294.
[McWethy 1977] McWethy, S.J.; Hartman, P.A. Purification and some properties of an extracellular alpha-amylase from Bacteroides amylophilus (1977), J. Bacteriol., 129, 1537-1544.
[Kato 1975] Kato, K.; Sugimoto, T.; Amemura, A.; Harada, T. A Pseudomonas intracellular amylase with high activity on maltodextrins and cyclodextrins (1975), Biochim. Biophys. Acta, 391, 96-108.
[Laderman 1993] Laderman, K.A.; Davis, B.R.; Krutzsch, H.C.; Lewis, M.S.; Griko, Y.V.; Privalov, P.L.; Anfinsen, C.B. The purification and characterization of an extremely thermostable alpha-amylase from the hyperthermophilic archaebacterium Pyrococcus furiosus (1993), J. Biol. Chem., 268, 24394-24401.
[Schwermann 1994] Schwermann, B.; Pfau, K.; Liliensiek, B.; Schleyer, M.; Fischer, T.; Bakker, E.P. Purification, properties and structural aspects of a thermoacidophilic alpha-amylase from Alicyclobacillus acidocaldarius ATCC 27009. Insight into acidostability of proteins (1994), Eur. J. Biochem., 226, 981-991.
[Stiefel 1973] Stiefel, D.J.; Keller, P.J. Preparation and some properties of human pancreatic amylase including a comparison with human parotid amylase (1973), Biochim. Biophys. Acta, 302, 345-361.
[Keller 1971] Keller, P.J.; Kauffman, D.L.; Allan, B.A.; Williams, B.L. Further studies on the structural differences between the isoenzymes of human parotid alpha-amylase (1971), Biochemistry, 10, 4867-4874.
[Pfueller 1969] Pfueller, S.L.; Elliott, W.H. The extracellular alpha-amylase of Bacillus stearothermophilus (1969), J. Biol. Chem., 244, 48-54.
[Ogasahara 1970] Ogasahara, K.; Imanishi, A.; Isemura, T. Studies on thermophilic alpha-amylase from Bacillus stearothermophilus. I. Some general and physico-chemical properties of thermophilic alpha-amylase (1970), J. Biochem., 67, 65-75.
[Farez-Vidal 1995] Farez-Vidal, M.E.; Fernandez-Vivas, A.; Gonzales, F.; Arias, J.M. Properties and significance of an alpha-amylase produced by Myxococcus coralloides D (1995), J. Appl. Bacteriol., 78, 14-19.
[Dey 1999] Dey, S.; Agarwal, S.O. Characterization of a thermostable alpha-amylase from a thermophilic Streptomyces megasporus strain SD12 (1999), Indian J. Biochem. Biophys., 36, 150-157.
[Guarna 1995] Guarna, M.M.; Borowsky, R.L. Biochemical properties of amylase isoenzymes from Gammarus palustris. A comparative study (1995), Comp. Biochem. Physiol. B, 112, 619-628.
[Anindyawati 1998] Anindyawati, T.; Melliawati, R.; Ito, K.; Iizuka, M.; Minamiura, N. Three Different Types of ?-Amylases from Aspergillus awamori KT-11: Their Purifications, Properties, and Specificities. (1998), Biosci. Biotechnol. Biochem., 62, 1351-1357.
[Chang 1995] Chang, C.T.; Tang, M.S.; Lin, C.F. Purification and properties of alpha-amylase from Aspergillus oryzae ATCC 76080 (1995), Biochem. Mol. Biol. Int., 36, 185-193.
[Adeleye 1990] Adeleye, A.I. Purification and properties of alpha-amylase from Micrococcus varians (1990), J. Basic Microbiol., 30, 717-722.
[Mishra 1996] Mishra, R.S.; Maheshwari, R. Amylases of the thermophilic fungus Thermomyces lanuginosus: their purification, properties, action on starch and response to heat (1996), J. Biosci., 21, 653-672.
[Sugita 1997] Sugita, H.; Kuruma, A.; Deguchi, Y. Purification and Some Properties of an ?-Amylase from an Anaerobic Bacterium Isolated from Coastal Sediment. (1997), Biosci. Biotechnol. Biochem., 61, 1757-1759.
[Rodriguez Sanoja 2000] Rodriguez Sanoja, R.; Morlon-Guyot, J.; Jore, J.; Pintado, J.; Juge, N.; Guyot, J.P. Comparative characterization of complete and truncated forms of Lactobacillus amylovorus alpha-amylase and role of the C-terminal direct repeats in raw-starch binding (2000), Appl. Environ. Microbiol., 66, 3350-3356.
[Mar 2003] Mar, S.S.; Mori, H.; Lee, J.H.; Fukuda, K.; Saburi, W.; Fukuhara, A.; Okuyama, M.; Chiba, S.; Kimura, A. Purification, characterization, and sequence analysis of two alpha-amylase isoforms from azuki bean, Vigna angularis, showing different affinity towards beta-cyclodextrin sepharose (2003), Biosci. Biotechnol. Biochem., 67, 1080-1093.
[Petrova 2000] Petrova, S.D.; Ilieva, S.Z.; Bakalova, N.G.; Atev, A.P.; Bhat, M.K.; Kolev, D.N. Production and characterization of extracellular alpha-amylases from the thermophilic fungus Thermomyces lanuginosus (wild and mutant strains) (2000), Biotechnol. Lett., 22, 1619-1624.
[Aguilar 2000] Aguilar, G.; Morlon-Guyot, J.; Trejo-Aguilar, B.; Guyot, J.P. Purification and characterization of an extracellular alpha-amylase produced by Lactobacillus manihotivorans LMG 18010, an amylolytic lactic acid bacterium (2000), Enzyme Microb. Technol., 27, 406-413.
[Wanderley 2004] Wanderley, K.J.; Torres, F.A.; Moraes, L.M.; Ulhoa, C.J. Biochemical characterization of alpha-amylase from the yeast Cryptococcus flavus (2004), FEMS Microbiol. Lett., 231, 165-169.
[Wong 2002] Wong, D.W.S.; Batt, S.B.; Robertson, G.H. Characterization of active barley alpha-amylase 1 expressed and secreted by Saccharomyces cerevisiae (2002), J. Protein Chem., 20, 619-623.
[Deutch 2002] Deutch, C.E. Characterization of a salt-tolerant extracellular alpha-amylase from Bacillus dipsosauri (2002), Lett. Appl. Microbiol., 35, 78-84.
[Ranwala 2000] Ranwala, A.P.; Miller, W.B. Purification and characterization of an endoamylase from tulip (Tulipa gesneriana) bulbs (2000), Physiol. Plant., 109, 388-395.
[Nirmala 2003] Nirmala, M.; Muralikrishna, G. Three alpha-amylases from malted finger millet (Ragi, Eleusine coracana, Indaf-15) - purification and partial characterization (2003), Phytochemistry, 62, 21-30.
[Burhan 2003] Burhan, A.; Nisa, U.; Gokhan, C.; Omer, C.; Ashabil, A.; Osman, G. Enzymatic properties of a novel thermostable, thermophilic, alkaline and chelator-resistant amylase from an alkaliphilic Bacillus sp. isolate ANT-6 (2003), Proc. Biochem., 38, 1397-1403.
[Ballschmiter 2006] Ballschmiter, M.; Fuetterer, O.; Liebl, W. Identification and characterization of a novel intracellular alkaline alpha-amylase from the hyperthermophilic bacterium Thermotoga maritima MSB8 (2006), Appl. Environ. Microbiol., 72, 2206-2211.
[Das 2004] Das, K.; Doley, R.; Mukherjee, A.K. Purification and biochemical characterization of a thermostable, alkaliphilic, extracellular alpha-amylase from Bacillus subtilis DM-03, a strain isolated from the traditional fermented food of India (2004), Biotechnol. Appl. Biochem., 40, 291-298.
[Mohamed 2004] Mohamed, M.A. Purification and characterization of alpha-amylase from the infective juveniles of the nematode Heterorhabditis bacteriophora (2004), Comp. Biochem. Physiol. B, 139, 1-9.
[Lombrana 2005] Lombrana, M.; Suarez, P.; San Juan, F. Two forms of alpha-amylase in mantle tissue of Mytilus galloprovincialis: purification and molecular properties of form II (2005), Comp. Biochem. Physiol. B, 142, 56-66.
[Mitsuiki 2005] Mitsuiki, S.; Mukae, K.; Sakai, M.; Goto, M.; Hayashida, S.; Furukawa, K. Comparative characterization of raw starch hydrolyzing a-amylases from various Bacillus strains (2005), Enzyme Microb. Technol., 37, 410-416.
[Tsao 2004] Tsao, C.; Hsu, Y.; Chao, L.; Jiang, S. Purification and characterization of three amylases from viscera of hard clam Meretrix lusoria (2004), Fish. Sci., 70, 174-182.
[Kanwal 2004] Kanwal, B.; Zia, M.A.; Yasin, M.; Rahman, K.; Sheikh, M.A. Purification and characterization of alpha-amylase from apple (Malus pumila) (2004), Int. J. Agric. Biol., 6, 233-236.
[Franco 2005] Franco, O.L.; Melo, F.R.; Mendes, P.A.; Paes, N.S.; Yokoyama, M.; Coutinho, M.V.; Bloch, C.; Grossi-de-Sa, M.F. Characterization of two Acanthoscelides obtectus alpha-amylases and their inactivation by wheat inhibitors (2005), J. Agric. Food Chem., 53, 1585-1590.
[Bernhardsdotter 2005] Bernhardsdotter, E.C.; Ng, J.D.; Garriott, O.K.; Pusey, M.L. Enzymic properties of an alkaline chelator-resistant alpha-amylase from an alkaliphilic Bacillus sp. isolate L1711 (2005), Process Biochem., 40, 2401-2408.
[Najafi 2005b] Najafi, M.F.; Deobagkar, D.; Deobagkar, D. Purification and characterization of an extracellular alpha-amylase from Bacillus subtilis AX20 (2005), Protein Expr. Purif., 41, 349-354.
[Uma Maheswar Rao 2007] Uma Maheswar Rao, J.L.; Satyanarayana, T. Purification and characterization of a hyperthermostable and high maltogenic alpha-amylase of an extreme thermophile Geobacillus thermoleovorans (2007), Appl. Biochem. Biotechnol., 142, 179-193.
[Liu 2007] Liu, X.D.; Xu, Y. A novel raw starch digesting alpha-amylase from a newly isolated Bacillus sp. YX-1: Purification and characterization (2007), Biores. Technol., 99, 4315-4320.
[Takeuchi 2006] Takeuchi, A.; Shimizu-Ibuka, A.; Nishiyama, Y.; Mura, K.; Okada, S.; Tokue, C.; Arai, S. Purification and characterization of an alpha-amylase of Pichia burtonii isolated from the traditional starter "murcha" in Nepal (2006), Biosci. Biotechnol. Biochem., 70, 3019-3024.
[Champreda 2007] Champreda, V.; Kanokratana, P.; Sriprang, R.; Tanapongpipat, S.; Eurwilaichitr, L. Purification, biochemical characterization, and gene cloning of a new extracellular thermotolerant and glucose tolerant maltooligosaccharide-forming alpha-amylase from an endophytic ascomycete Fusicoccum sp. BCC4124 (2007), Biosci. Biotechnol. Biochem., 71, 2010-2020.
[Murakami 2007] Murakami, S.; Nishimoto, H.; Toyama, Y.; Shimamoto, E.; Takenaka, S.; Kaulpiboon, J.; Prousoontorn, M.; Limpaseni, T.; Pongsawasdi, P.; Aoki, K. Purification and characterization of two alkaline, thermotolerant alpha-amylases from Bacillus halodurans 38C-2-1 and expression of the cloned gene in Escherichia coli (2007), Biosci. Biotechnol. Biochem., 71, 2393-2401.
[Dojnov 2008] Dojnov, B.; Bozic, N.; Nenadovic, V.; Ivanovic, J.; Vujcic, Z. Purification and properties of midgut alpha-amylase isolated from Morimus funereus (Coleoptera: Cerambycidae) larvae (2008), Comp. Biochem. Physiol. B, 149, 153-160.
[Junior 2006] Junior, A.V.; do Nascimento, J.R.; Lajolo, F.M. Molecular cloning and characterization of an alpha-amylase occurring in the pulp of ripening bananas and its expression in Pichia pastoris (2006), J. Agric. Food Chem., 54, 8222-8228.
[Tripathi 2007] Tripathi, P.; Lo Leggio, L.; Mansfeld, J.; Ulbrich-Hofmann, R.; Kayastha, A.M. alpha-Amylase from mung beans (Vigna radiata) - correlation of biochemical properties and tertiary structure by homology modelling (2007), Phytochemistry, 68, 1623-1631.
[Uma Maheswar Rao 2008] Uma Maheswar Rao, J.L.; Satyanarayana, T. Biophysical and biochemical characterization of a hyperthermostable and Ca2+ -independent alpha-amylase of an extreme thermophile Geobacillus thermoleovorans (2008), Appl. Biochem. Biotechnol., 150, 205-219.
[Wang 2008] Wang, S.; Lu, Z.; Lu, M.; Qin, S.; Liu, H.; Deng, X.; Lin, Q.; Chen, J. Identification of archaeon-producing hyperthermophilic alpha-amylase and characterization of the alpha-amylase (2008), Appl. Microbiol. Biotechnol., 80, 605-614.
[Sai Kumar 2009] Sai Kumar, R.S.; Singh, S.A.; Rao, A.G. Conformational stability of alpha-amylase from malted sorghum (Sorghum bicolor): reversible unfolding by denaturants (2009), Biochimie, 91, 548-557.
[Syed 2009] Syed, D.G.; Agasar, D.; Pandey, A. Production and partial purification of alpha-amylase from a novel isolate Streptomyces gulbargensis (2009), J. Ind. Microbiol. Biotechnol., 36, 189-194.
[Ben Abdelmalek-Khedher 2008] Ben Abdelmalek-Khedher, I.; Urdaci, M.C.; Limam, F.; Schmitter, J.M.; Marzouki, M.N.; Bressollier, P. Purification, characterization, and partial primary sequence of a major-maltotriose-producing alpha-amylase, ScAmy43, from Sclerotinia sclerotiorum (2008), J. Microbiol. Biotechnol., 18, 1555-1563.
[Yuk 2008] Yuk, J.B.; Choi, S.H.; Lee, T.H.; Jang, M.U.; Park, J.M.; Yi, A.R.; Svensson, B.; Kim, T.J. Effects of calcium ion concentration on starch hydrolysis of barley alpha-amylase isozymes (2008), J. Microbiol. Biotechnol., 18, 730-734.
[Mohamed 2010] Mohamed, S.A.; Drees, E.A.; El-Badry, M.O.; Fahmy, A.S. Biochemical properties of alpha-amylase from peel of Citrus sinensis cv. Abosora (2010), Appl. Biochem. Biotechnol., 160, 2054-2065.
[Prakash 2010] Prakash, O.; Jaiswal, N. alpha-Amylase: an ideal representative of thermostable enzymes (2010), Appl. Biochem. Biotechnol., 160, 2401-2414.
[Hmidet 2010] Hmidet, N.; Maalej, H.; Haddar, A.; Nasri, M. A Novel alpha-amylase from Bacillus mojavensis A21: Purification and biochemical characterization (2010), Appl. Biochem. Biotechnol., 162, 1018-1030.
[Reyes-Sosa 2010] Reyes-Sosa, F.M.; Molina-Heredia, F.P.; De la Rosa, M.A. A novel alpha-amylase from the cyanobacterium Nostoc sp. PCC 7119 (2010), Appl. Microbiol. Biotechnol., 86, 131-141.
[Park 2010] Park, K.M.; Jun, S.Y.; Choi, K.H.; Park, K.H.; Park, C.S.; Cha, J. Characterization of an exo-acting intracellular alpha-amylase from the hyperthermophilic bacterium Thermotoga neapolitana (2010), Appl. Microbiol. Biotechnol., 86, 555-566.
[Eom 2009] Eom, H.J.; Moon, J.S.; Seo, E.Y.; Han, N.S. Heterologous expression and secretion of Lactobacillus amylovorus alpha-amylase in Leuconostoc citreum (2009), Biotechnol. Lett., 31, 1783-1788.
[Liu 2010a] Liu, Y.; Lu, F.; Chen, G.; Snyder, C.L.; Sun, J.; Li, Y.; Wang, J.; Xiao, J. High-level expression, purification and characterization of a recombinant medium-temperature alpha-amylase from Bacillus subtilis (2010), Biotechnol. Lett., 32, 119-124.
[Ben Elarbi 2009] Ben Elarbi, M.; Khemiri, H.; Jridi, T.; Ben Hamida, J. Purification and characterization of alpha-amylase from safflower (Carthamus tinctorius L.) germinating seeds (2009), C. R. Biol., 332, 426-432.
[Wasko 2010] Wasko, A.; Polak-Berecka, M.; Targonski, Z. A new protein of alpha-amylase activity from Lactococcus lactis (2010), J. Microbiol. Biotechnol., 20, 1307-1313.
[Kumari 2010] Kumari, A.; Singh, V.K.; Fitter, J.; Polen, T.; Kayastha, A.M. Alpha-amylase from germinating soybean (Glycine max) seeds - purification, characterization and sequential similarity of conserved and catalytic amino acid residues (2010), Phytochemistry, 71, 1657-1666.
[Balkan 2010] Balkan, B.; Ertan, F. The production of a new fungal alpha-amylase degraded the raw starch by means of solid-state fermentation (2010), Prep. Biochem. Biotechnol., 40, 213-228.
[Siddiqui 2010] Siddiqui, K.S.; Poljak, A.; De Francisci, D.; Guerriero, G.; Pilak, O.; Burg, D.; Raftery, M.J.; Parkin, D.M.; Trewhella, J.; Cavicchioli, R. A chemically modified alpha-amylase with a molten-globule state has entropically driven enhanced thermal stability (2010), Protein Eng. Des. Sel., 23, 769-780.
[Dong 1997] Dong, G.; Vieille, C.; Savchenko, A.; Zeikus, J. Cloning, sequencing, and expression of the gene encoding extracellular alpha-amylase from Pyrococcus furiosus and biochemical characterization of the recombinant enzyme (1997), Appl. Environ. Microbiol., 63, 3569-3576.
[Tachibana 1996] Tachibana, Y.; Mendez Leclerre, M.; Fujiwara, S.; Takagi, M.; Imanaka, T. Cloning and expression of the alpha-amylase gene from the hyperthermophilic archaeon Pyrococcus sp. KOD 1, and characterization of the enzyme (1996), J. Ferment. Bioeng., 82, 224-232.
[Leveque 2000] Leveque, E.; Haye, B.; Belarbi, A. Cloning and expression of an alpha-amylase encoding gene from the hyperthermophilic archaebacterium Thermococcus hydrothermalis and biochemical characterisation of the recombinant enzyme (2000), FEMS Microbiol. Lett., 186, 67-71.
[Haseltine 1996] Haseltine, C.; Rolfsmeier, M.; Blum, P. The glucose effect and regulation of alpha-amylase synthesis in the hyperthermophilic archaeon Sulfolobus solfataricus (1996), J. Bacteriol., 178, 945-950.
[Worthington 2003] Worthington, P.; Hoang, V.; Perez-Pomares, F.; Blum, P. Targeted disruption of the alpha-amylase gene in the hyperthermophilic archaeon Sulfolobus solfataricus (2003), J. Bacteriol., 185, 482-488.
[Moshfegh 2013] Moshfegh, M.; Shahverdi, A.R.; Zarrini, G.; Faramarzi, M.A. Biochemical characterization of an extracellular polyextremophilic alpha-amylase from the halophilic archaeon Halorubrum xinjiangense (2013), Extremophiles, 17, 677-687.
[Perez-Pomares 2003] Perez-Pomares, F.; Bautista, V.; Ferrer, J.; Pire, C.; Marhuenda-Egea, F.C.; Bonete, M.J. alpha-Amylase activity from the halophilic archaeon Haloferax mediterranei (2003), Extremophiles, 7, 299-306.
[Fukushima 2005] Fukushima, T.; Mizuki, T.; Echigo, A.; Inoue, A.; Usami, R. Organic solvent tolerance of halophilic alpha-amylase from a Haloarchaeon, Haloarcula sp. strain S-1 (2005), Extremophiles, 9, 85-89.
[Gashtasbi 2014] Gashtasbi, F.; Ahmadian, G.; Noghabi, K.A. New insights into the effectiveness of alpha-amylase enzyme presentation on the Bacillus subtilis spore surface by adsorption and covalent immobilization (2014), Enzyme Microb. Technol., 64-65, 17-23.
[Choi KH 2015] Choi KH, Cha J. Membrane-bound amylopullulanase is essential for starch metabolism of Sulfolobus acidocaldarius DSM639 (2015), Extremophiles, 19, 909-920.
[Aquino 2003b] Aquino, A.C.; Jorge, J.A.; Terenzi, H.F.; Polizeli, M.L. Studies on a thermostable alpha-amylase from the thermophilic fungus Scytalidium thermophilum (2003), Appl. Microbiol. Biotechnol., 61, 323-328 .
[Hameed 2017] Hameed, U.; Price, I.; Ikram-Ul-Ha, I.; Ke, A.; Wilson, D.; Mirza, O. Functional characterization and crystal structure of thermostable amylase from Thermotoga petrophila, reveals high thermostability and an unusual form of dimerization (2017), Biochim. Biophys. Acta, 1865, 1237-1245 .
[Nithya 2017] Nithya, K.; Muthukumar, C.; Kadaikunnan, S.; Alharbi, N.S.; Khaled, J.M.; Dhanasekaran, D. Purification, characterization, and statistical optimization of a thermostable alpha-amylase from desert actinobacterium Streptomyces fragilis DA7-7 (2017), 3 Biotech, 7, 350 .
[Abdulaal 2018] Abdulaal, W.H. Purification and characterization of alpha-amylase from Trichoderma pseudokoningii (2018), BMC Biochem., 19, 4 .
[Wu 2018] Wu, X.; Wang, Y.; Tong, B.; Chen, X.; Chen, J. Purification and biochemical characterization of a thermostable and acid-stable alpha-amylase from Bacillus licheniformis B4-423 (2018), Int. J. Biol. Macromol., 109, 329-337 .
[Wang 2019] Wang, Y.C.; Zhao, N.; Ma, J.W.; Liu, J.; Yan, Q.J.; Jiang, Z.Q. High-level expression of a novel alpha-amylase from Thermomyces dupontii in Pichia pastoris and its application in maltose syrup production (2019), Int. J. Biol. Macromol., 127, 683-692 .
[Allala 2019] Allala, F.; Bouacem, K.; Boucherba, N.; Azzouz, Z.; Mechri, S.; Sahnoun, M.; Benallaoua, S.; Hacene, H.; Jaouadi, B.; Bouanane-Darenfed, A. Purification, biochemical, and molecular characterization of a novel extracellular thermostable and alkaline alpha-amylase from Tepidimonas fonticaldi strain HB23 (2019), Int. J. Biol. Macromol., 132, 558-574 .
[Santorelli 2016] Santorelli, M.; Maurelli, L.; Pocsfalvi, G.; Fiume, I.; Squillaci, G.; La Cara, F.; Del Monaco, G.; Morana, A. Isolation and characterisation of a novel alpha-amylase from the extreme haloarchaeon Haloterrigena turkmenica (2016), Int. J. Biol. Macromol., 92, 174-184 .
[Roy 2015] Roy, J.K.; Manhar, A.K.; Nath, D.; Mandal, M.; Mukherjee, A.K. Cloning and extracellular expression of a raw starch digesting alpha-amylase (Blamy-I) and its application in bioethanol production from a non-conventional source of starch (2015), J. Basic Microbiol., 55, 1287-1298 .
[Emampour 2015] Emampour, M.; Noghabi, K.; Zahiri, H. Molecular cloning and biochemical characterization of a novel cold-adapted alpha-amylase with multiple extremozyme characteristics (2015), J. Mol. Catal. B, 111, 79-86 .
[Arabaci 2018] Arabaci, N.; Arikan, B. Isolation and characterization of a cold-active, alkaline, detergent stable alpha-amylase from a novel bacterium Bacillus subtilis N8 (2018), Prep. Biochem. Biotechnol., 48, 419-426 .
[Shukla 2015] Shukla, R.; Singh, S. Characteristics and thermodynamics of alpha-amylase from thermophilic actinobacterium, Laceyella sacchari TSI-2 (2015), Process Biochem., 50, 2128-2136 .